Organism: Arabidopsis thaliana
Source: PlantGSEA

Genes (13):
WRKY62, WRKY67, WRKY66, WRKY38, WRKY41, WRKY64, WRKY55, WRKY70, WRKY46, WRKY53, WRKY54, ABO3, WRKY30

Gene list: WRKY_TRANSCRIPTION_FACTOR_SUPERFAMILY_GROUP_III
WRKY Transcription Factor Superfamily ,Group III
Collection: other
